Enzyme class EC 7.-.-.-: Translocases

Members:

- EC 7.1.-.-: Catalysing the translocation of hydrons
- EC 7.2.-.-: Catalysing the translocation of inorganic cations
- EC 7.3.-.-: Catalysing the translocation of inorganic anions and their chelates
- EC 7.4.-.-: Catalysing the translocation amino acids and peptides
- EC 7.5.-.-: Catalysing the translocation carbohydrates and their derivatives
- EC 7.6.-.-: Catalysing the translocation of other compounds
